Sodium
Canis lupus familiaris, Comparative Toxicogenomics Database, MeSH D012964

Interactions in context:
- INS protein affects the susceptibility to Sodium (PMID 1324617)
- INS protein promotes the reaction [Sodium results in increased abundance of Vasopressins] (PMID 1324617)
- Sodium affects the reaction [INS protein affects the abundance of Hydrocortisone] (PMID 1324617)
